alpha3-methoxyxanthommatin (cpd47387) in ModelSEED biochemistry

formula C21H14N3O8, charge -1, mass 436.357; SMILES COC(=O)c1cc(=O)c2c3nc4c(C(=O)C[C@H]([NH3+])C(=O)[O-])cccc4oc-3cc(=O)c2[n-]1; InChIKey APEMPPQGTZOPCI-VIFPVBQESA-M

MetaCyc CPD-24274

Formed in:
- Methanol + Xanthommatin => H2O + alpha3-methoxyxanthommatin (rxn60422)
Consumed in:
- H+ + Methanol + alpha3-methoxyxanthommatin <=> H2O + alpha3,alpha11-dimethoxyxanthommatin (rxn57787)